Organism: Homo sapiens

Receptors in cell-cell communication lists:
- AR (Androgen receptor): listed by MetaLinksDB; metabolite binding; score 437
- ESR1 (Estrogen receptor): listed by MetaLinksDB; metabolite binding; score 437
- ESR2 (Estrogen receptor beta): listed by MetaLinksDB; metabolite binding; score 437
- ESRRA (Steroid hormone receptor ERR1): listed by MetaLinksDB; metabolite binding; score 437
- ESRRB (Steroid hormone receptor ERR2): listed by MetaLinksDB; metabolite binding; score 437
- ESRRG (Estrogen-related receptor gamma): listed by MetaLinksDB; metabolite binding; score 437
- NR0B1 (Nuclear receptor subfamily 0 group B member 1): listed by MetaLinksDB; metabolite binding; score 437
- NR0B2 (Nuclear receptor subfamily 0 group B member 2): listed by MetaLinksDB; metabolite binding; score 437
- NR1H2 (Oxysterols receptor LXR-beta): listed by MetaLinksDB; metabolite binding; score 437
- NR1H3 (Oxysterols receptor LXR-alpha): listed by MetaLinksDB; metabolite binding; score 437
- NR1H4 (Bile acid receptor): listed by MetaLinksDB; metabolite binding; score 437
- NR1I2 (Nuclear receptor subfamily 1 group I member 2): listed by MetaLinksDB; metabolite binding; score 437
- NR1I3 (Nuclear receptor subfamily 1 group I member 3): listed by MetaLinksDB; metabolite binding; score 437
- NR2C1 (Nuclear receptor subfamily 2 group C member 1): listed by MetaLinksDB; metabolite binding; score 437
- NR2C2 (Nuclear receptor subfamily 2 group C member 2): listed by MetaLinksDB; metabolite binding; score 437
- NR2E1 (Nuclear receptor subfamily 2 group E member 1): listed by MetaLinksDB; metabolite binding; score 437
- NR2F1 (COUP transcription factor 1): listed by MetaLinksDB; metabolite binding; score 437
- NR2F2 (COUP transcription factor 2): listed by MetaLinksDB; metabolite binding; score 437
- NR2F6 (Nuclear receptor subfamily 2 group F member 6): listed by MetaLinksDB; metabolite binding; score 437
- NR3C1 (Glucocorticoid receptor): listed by MetaLinksDB; metabolite binding; score 974; metabolite activation
- NR3C2 (Mineralocorticoid receptor): listed by MetaLinksDB; metabolite binding; score 437
- NR6A1 (Nuclear receptor subfamily 6 group A member 1): listed by MetaLinksDB; metabolite binding; score 437
- PGR (Progesterone receptor): listed by MetaLinksDB; metabolite binding; score 718
- PPARD (Peroxisome proliferator-activated receptor delta): listed by MetaLinksDB; metabolite binding; score 437
- PPARG (Peroxisome proliferator-activated receptor gamma): listed by MetaLinksDB; metabolite binding; score 437
- RARA (Retinoic acid receptor alpha): listed by MetaLinksDB; metabolite binding; score 437
- RARB (Retinoic acid receptor beta): listed by MetaLinksDB; metabolite binding; score 437
- RARG (Retinoic acid receptor gamma): listed by MetaLinksDB; metabolite binding; score 437
- RXRA (Retinoic acid receptor RXR-alpha): listed by MetaLinksDB; metabolite binding; score 437
- RXRB (Retinoic acid receptor RXR-beta): listed by MetaLinksDB; metabolite binding; score 437
- RXRG (Retinoic acid receptor RXR-gamma): listed by MetaLinksDB; metabolite binding; score 437
- SMO (Protein smoothened): listed by MetaLinksDB; metabolite binding; score 800; metabolite activation
- THRA (Thyroid hormone receptor alpha): listed by MetaLinksDB; metabolite binding; score 437
- THRB (Thyroid hormone receptor beta): listed by MetaLinksDB; metabolite binding; score 437
- VDR (Vitamin D3 receptor): listed by MetaLinksDB; metabolite binding; score 437

Ligand: Fluocinonide